Organism: Mus musculus
Source: CORUM
Purification: electrophoretic mobility supershift assay
Reference: PMID 16551748

Subunits (2):
- Nfkb1 (nuclear factor of kappa light polypeptide gene enhancer in B cells 1, p105): Nuclear factor NF-kappa-B p50 subunit
- Rela (Rela proto-oncogene, NFKB subunit): Transcription factor p65

Complex: p50-p65 Nf(kappa)B complex, Il-1-beta induced
Functions: I-kappaB kinase/NF-kappaB signaling
